MEN 11270
Rattus norvegicus, Comparative Toxicogenomics Database, MeSH C119318

Interactions in context:
- MEN 11270 binds to and results in decreased activity of BDKRB2 protein (PMID 10666510)
